MNXR183541: reaction in the MetaNetX namespace

Reaction: 3-dehydro-6alpha-hydroxyteasterone + Reduced flavin + O2 = Flavin + 3-dehydroteasterone + 2 H2O
Not balanced or not checked.

The same reaction in each source database:
- ModelSEED rxn40551: O2 + Reduced flavin + 3-dehydro-6-hydroxyteasterone = 2 H2O + H+ + Flavin + 3-Dehydroteasterone
